Benzenaminium, 4,4'-(3-oxo-1,5-pentanediyl)bis(N,N-dimethyl-N-2-propenyl-), Dibromide
Ovis aries, Comparative Toxicogenomics Database, MeSH D002093

Effects on cell and tissue processes:
- Benzenaminium, 4,4'-(3-oxo-1,5-pentanediyl)bis(N,N-dimethyl-N-2-propenyl-), Dibromide results in decreased cholinesterase activity, in Plasma (PMID 32795450)
